Reaction: alpha-D-glucose + sn-glycerol 3-phosphate = alpha-D-glucose 6-phosphate + glycerol
Mass and charge balanced.

The same reaction in each source database:
- ModelSEED: Glycerol-3-phosphate + alpha-D-Glucose = Glycerol + alpha-D-Glucose 6-phosphate

Names: sn-Glycerol-3-phosphate:D-glucose 6-phosphotransferase; R00850; glycerol-3-phosphate--glucose phosphotransferase
EC numbers: 2.7.1.142 (glycerol-3-phosphate--glucose phosphotransferase)
Source identifiers: ModelSEED rxn15079
MetaNetX MNXR173124
